# 3-{[(2E)-4-Amino-4-oxobut-2-enoyl]amino}-L-alanine
KEGG compound C20966

## Properties
  Formula: C7H11N3O4
  Exact mass: 201.0750
  Mol weight: 201.18

## Reactions
  ATP + 3-{[(2E)-4-Amino-4-oxobut-2-enoyl]amino}-L-alanine + L-Valine <=> ADP + Orthophosphate + Dapdiamide A (R10942, EC 6.3.2.47)
  ATP + 3-{[(2E)-4-Amino-4-oxobut-2-enoyl]amino}-L-alanine + L-Isoleucine <=> ADP + Orthophosphate + Dapdiamide B (R10943, EC 6.3.2.47)
  ATP + 3-{[(2E)-4-Amino-4-oxobut-2-enoyl]amino}-L-alanine + L-Leucine <=> ADP + Orthophosphate + Dapdiamide C (R10944, EC 6.3.2.47)
  N3-Fumaroyl-L-2,3-diaminopropanoate + L-Glutamine + ATP + H2O <=> 3-{[(2E)-4-Amino-4-oxobut-2-enoyl]amino}-L-alanine + L-Glutamate + AMP + Diphosphate (R12352, EC 6.3.5.-)

## Pathways
  Biosynthesis of various antibiotics (map00998)
  Metabolic pathways (map01100)
  Biosynthesis of secondary metabolites (map01110)

## Modules
  Dapdiamides biosynthesis, L-2,3-diaminopropanoate => dapdiamide A/B/C (M00904)

## Cross-references
  PubChem: 254741426
